Organism: Homo sapiens

Regulation collected from pathway and interaction resources:
- SUFU (Suppressor of fused homolog) activates [this gene product] [Cui2007, HPRD, NetPath, SIGNOR, SPIKE, SignaLink3, Wang; PMID 11960000, 14611647, 16189514, 23331499]
- Binding partners, no direction known: DLG1 [Cui2007, Wang]; HDAC1 [HPRD, SPIKE, Wang; PMID 9150135, 16189514]; IKZF1 [HPRD, SPIKE; PMID 10357820, 16189514]; INTS6 [SPIKE, Wang; PMID 17353931]; NOL12 [HPRD, SPIKE; PMID 16169070, 17145710]; PNN [HINT, IntAct; PMID 22388736, 33961781]; RBM39 [HINT, HuRI, IntAct, Lit-BM-17; PMID 33961781, 35271311, 22365833, 25416956, 32296183, 16051665]; RPS3A [HPRD, SPIKE; PMID 16169070]; SAP30 [Cui2007, Wang]; SIN3A [HPRD, NetPath, Wang; PMID 11960000]; TADA3 [HPRD, SPIKE; PMID 16169070]; UBE2D1 [Cui2007, Wang]

Intercellular roles and location: intracellular
NetPath pathways: Hedgehog
SignaLink pathways: Hedgehog

Target: SAP18
Identifier: O00422
Protein name: Histone deacetylase complex subunit SAP18